Olfr1404 (MGI:MGI:3031238)
GO-CAM causal activity model. Organism: Mus musculus.

Annotated activities:
- Or10j3b acts causally upstream of or within G protein-coupled receptor signaling pathway [sequence alignment: PMID 14611657]
- Or10j3b acts causally upstream of or within sensory perception of smell [sequence alignment: PMID 14611657]
- Or10j3b has olfactory receptor activity [sequence alignment: PMID 14611657]
Other statements:
- Or10j3b (located in membrane) [sequence alignment: PMID 14611657]